OptFlux repository model iJK849: cysteine and methionine
Organism: an organism that the file does not name
6 reactions.

1. Methylthioadenosine nucleosidase (MTAN), EC 3.2.2.16, 3.2.2.9
   met5thad + H2O => adenine + mrib  (cytosol)

2. METK
   mrib + ATP C10H12N5O13P3 => ADP C10H12N5O10P2 + mtr1p  (cytosol)

3. MTR
   mtr1p => mtru1p  (cytosol)

4. MTRU
   mtru1p => H2O + dm1p  (cytosol)

5. E1
   dm1p + H2O => Phosphate + dkmp  (cytosol)

6. Acireductone dioxygenase (ARD_1), EC 1.13.11.54
   dkmp + O2 => form + meth2o  (cytosol)